Reaction: hydrogencarbonate (MNXM1094693) + 2 ATP (MNXM3) + NH4(+) (MNXM729302) = carbamoyl phosphate (MNXM138) + 3 ADP (MNXM40333) + phosphate (MNXM9)
Not balanced or not checked.

The same reaction in each source database:
- ModelSEED: 2 ATP + NH3 + H2CO3 = 3 ADP + Phosphate + Carbamoylphosphate

Names: R07641_c; carbamoyl-phosphate synthase (glutamine-hydrolyzing)
EC numbers: 6.3.5.5 (carbamoyl-phosphate synthase (glutamine-hydrolyzing))
Source identifiers: ModelSEED rxn31726
MetaNetX MNXR180032
